roquefortine C (cpd36047) in ModelSEED biochemistry

formula C22H23N5O2, charge 0, mass 389.456; SMILES C=CC(C)(C)C12CC3C(=O)N/C(=C/c4cnc[nH]4)C(=O)N3C1Nc1ccccc12; InChIKey SPWSUFUPTSJWNG-CXUHLZMHSA-N

MetaCyc CPD-17381

Formed in:
- DMAPP + DHTD => PPi + roquefortine C (rxn41966)
- O2 + Reduced flavin + roquefortine D <=> 2 H2O + H+ + Flavin + roquefortine C (rxn43761)
Consumed in:
- 2 O2 + 2 Reduced flavin + roquefortine C <=> 3 H2O + 2 H+ + 2 Flavin + glandicoline A (rxn43431)
- O2 + Reduced flavin + roquefortine C <=> H2O + H+ + Flavin + N1-hydroxy-roquefortine C (rxn44657)